Dab2: innate immunity interactions
Curated in InnateDB. Organism: Mus musculus.

Dab2 interacts with Irf8 (physical association; Dab2 dna). affinity chromatography technology, macrophage, spleen, PMID 11823414
Dab2 interacts with Sfpi1 (physical association; Dab2 dna). affinity chromatography technology, macrophage, spleen, PMID 11823414
Dab2 physically interacts with ITGB7 (physical interaction). pull down, PMID 12606711